Curated chemical-gene interactions, Comparative Toxicogenomics Database
Organism: Homo sapiens

The compound results in decreased expression of protein:
- EPAS1 (PMID 30090327)

Interactions in context:
- MIR191 mRNA inhibits the reaction [[the compound results in decreased expression of EPAS1 protein] which results in increased expression of BASP1 protein] (PMID 30090327)
- [the compound results in decreased expression of EPAS1 protein] inhibits the reaction [sodium arsenite results in decreased expression of BASP1 protein] (PMID 30090327)
- [the compound results in decreased expression of EPAS1 protein] which results in increased expression of BASP1 protein (PMID 30090327)
- WT1 protein inhibits the reaction [[the compound results in decreased expression of EPAS1 protein] which results in increased expression of BASP1 protein] (PMID 30090327)
- MIR191 mRNA inhibits the reaction [[the compound results in decreased expression of EPAS1 protein] which results in decreased expression of and results in decreased secretion of VEGFA protein] (PMID 30090327)
- MIR191 mRNA inhibits the reaction [[the compound results in decreased expression of EPAS1 protein] which results in decreased expression of MMP9 protein] (PMID 30090327)
- MIR191 mRNA inhibits the reaction [[the compound results in decreased expression of EPAS1 protein] which results in decreased expression of WT1 protein] (PMID 30090327)
- [the compound results in decreased expression of EPAS1 protein] inhibits the reaction [sodium arsenite promotes the reaction [EPAS1 protein results in increased expression of MIR191 mRNA]] (PMID 30090327)
- [the compound results in decreased expression of EPAS1 protein] inhibits the reaction [sodium arsenite results in increased expression of MIR191 mRNA] (PMID 30090327)
- [the compound results in decreased expression of EPAS1 protein] inhibits the reaction [sodium arsenite results in increased expression of VEGFA protein] (PMID 30090327)
- [the compound results in decreased expression of EPAS1 protein] inhibits the reaction [sodium arsenite results in increased expression of WT1 protein] (PMID 30090327)
- [the compound results in decreased expression of EPAS1 protein] which results in decreased expression of and results in decreased secretion of VEGFA protein (PMID 30090327)
- [the compound results in decreased expression of EPAS1 protein] which results in decreased expression of MIR191 mRNA (PMID 30090327)
- [the compound results in decreased expression of EPAS1 protein] which results in decreased expression of MMP9 protein (PMID 30090327)
- [the compound results in decreased expression of EPAS1 protein] which results in decreased expression of WT1 protein (PMID 30090327)
- WT1 protein inhibits the reaction [[the compound results in decreased expression of EPAS1 protein] which results in decreased expression of and results in decreased secretion of VEGFA protein] (PMID 30090327)
- WT1 protein inhibits the reaction [[the compound results in decreased expression of EPAS1 protein] which results in decreased expression of MMP9 protein] (PMID 30090327)
- WT1 protein inhibits the reaction [[the compound results in decreased expression of EPAS1 protein] which results in decreased expression of WT1 protein] (PMID 30090327)

Effects on cell and tissue processes:
- MIR191 mRNA inhibits the reaction [[the compound results in decreased expression of EPAS1 protein] which results in decreased cell aggregation], in Bronchi, Epithelial Cells, Cell Line, Transformed (PMID 30090327)
- [the compound results in decreased expression of EPAS1 protein] which results in decreased cell aggregation, in Bronchi, Epithelial Cells, Cell Line, Transformed (PMID 30090327)
- WT1 protein inhibits the reaction [[the compound results in decreased expression of EPAS1 protein] which results in decreased cell aggregation], in Bronchi, Epithelial Cells, Cell Line, Transformed (PMID 30090327)
- MIR191 mRNA inhibits the reaction [[the compound results in decreased expression of EPAS1 protein] which results in increased negative regulation of cell migration], in Bronchi, Epithelial Cells, Cell Line, Transformed (PMID 30090327)
- [the compound results in decreased expression of EPAS1 protein] which results in increased negative regulation of cell migration, in Bronchi, Epithelial Cells, Cell Line, Transformed (PMID 30090327)
- WT1 protein inhibits the reaction [[the compound results in decreased expression of EPAS1 protein] which results in increased negative regulation of cell migration], in Bronchi, Epithelial Cells, Cell Line, Transformed (PMID 30090327)
- MIR191 mRNA inhibits the reaction [[the compound results in decreased expression of EPAS1 protein] which results in increased negative regulation of cell population proliferation], in Bronchi, Epithelial Cells, Cell Line, Transformed (PMID 30090327)
- [the compound results in decreased expression of EPAS1 protein] which results in increased negative regulation of cell population proliferation, in Bronchi, Epithelial Cells, Cell Line, Transformed (PMID 30090327)
- WT1 protein inhibits the reaction [[the compound results in decreased expression of EPAS1 protein] which results in increased negative regulation of cell population proliferation], in Bronchi, Epithelial Cells, Cell Line, Transformed (PMID 30090327)
- MIR191 mRNA inhibits the reaction [[the compound results in decreased expression of EPAS1 protein] which results in increased negative regulation of endothelial tube morphogenesis], in Bronchi, Epithelial Cells, Cell Line, Transformed (PMID 30090327)
- [the compound results in decreased expression of EPAS1 protein] which results in increased negative regulation of endothelial tube morphogenesis, in Bronchi, Epithelial Cells, Cell Line, Transformed (PMID 30090327)
- WT1 protein inhibits the reaction [[the compound results in decreased expression of EPAS1 protein] which results in increased negative regulation of endothelial tube morphogenesis], in Bronchi, Epithelial Cells, Cell Line, Transformed (PMID 30090327)

Compound: Oligodeoxyribonucleotides, Antisense (MeSH D020319)
